Pathway figure: Food Containing Bioactive Flavonoids and Other Phenolic or Sulfur Phytochemicals With Antiviral Effect: Can We Design a Promising Diet Against COVID-19?
Paper: Food Containing Bioactive Flavonoids and Other Phenolic or Sulfur Phytochemicals With Antiviral Effect: Can We Design a Promising Diet Against COVID-19?. Martina Ghidoli, et al. Front Nutr. 2021;8:661331. PMC8247467, F2

Caption: Scheme of flavonoids biosynthetic pathway. Abbreviations of genes (enzymes): pal (PAL), phenylalanine ammonia lyase; c4h (C4H), cinnamic acid 4-hydroxylase; 4cl (4CL), 4-coumarate-CoA ligase; c2 (CHS), chalcone synthase; chi1 (CHI), chalcone isomerase; f3h (F3H), flavanone 3 hydroxylase; pr1 (F3′H), flavonone 3'-hydroxylase; a1 (DFR), dihydroflavonol synthase.
